EC 4.1.1.129: 1'-carboxy-chondrochloren decarboxylase

Class: Lyases (EC 4.-.-.-) > Carbon-carbon lyases (EC 4.1.-.-) > Carboxy-lyases (EC 4.1.1.-)
Reaction catalysed:
- 1'-carboxy-chondrochloren A + FAD + 2 H(+) = chondrochloren A + FADH2 + CO2
- 1'-carboxy-chondrochloren B + FAD + 2 H(+) = chondrochloren B + FADH2 + CO2
Rhea reactions: 1'-carboxy-chondrochloren A + FAD + 2 H(+) = chondrochloren A + FADH2 + CO2 (RHEA:81491); 1'-carboxy-chondrochloren B + FAD + 2 H(+) = chondrochloren B + FADH2 + CO2 (RHEA:81495)
Comments:
- The enzyme, characterized from the bacterium Chondromyces crocatus, catalyzes the final reactions in the biosynthesis of the antibiotics chondrochloren A and chondrochloren B.
Pathways recorded on its proteins:
- Antibiotic biosynthesis (1)

Swiss-Prot proteins (1 in 1 organisms):
- Chondromyces crocatus: cndG (B9ZUK6)
